Reactions of the Calvin cycle, starch synthesis, photosynthetic carbon oxygenation pathway, triose-P export, and Suc synthesis represented in the model (Supplemental Appendix S1, A and B)
Optimizing the Distribution of Resources between Enzymes of Carbon Metabolism Can Dramatically Increase Photosynthetic Rate: A Numerical Simulation Using an Evolutionary Algorithm. Xin-Guang Zhu, et al. Plant Physiol. 2007 Oct;145(2):513-526. PMC2048738, F1

Reactions of the Calvin cycle, starch synthesis, photosynthetic carbon oxygenation pathway, triose-P export, and Suc synthesis represented in the model (Supplemental Appendix S1, A and B). The numbers in the figure identify the reactions as they are represented in each equation. The number in subscript for each reaction rate (vm) is the reaction number shown in this diagram. Double-headed arrows indicate reversible reactions and single-headed arrows indicate essentially irreversible reactions. Reactions above the double dotted line are those of the chloroplast stroma and those below of the cytosol. The circles in the chloroplast membrane represent translocators: for triose-P-inorganic phosphate and glycolate-glycerate exchange. The metabolites in different compartments, i.e. cytosol and stroma, are represented separately in the model. For example, FBP in the stroma is treated as separate from FBP in the cytosol.

Candidate Homo sapiens genes, from OCR of the figure and alias matching: GIP, GCA, HPR
